AT3G09320, putative S-acyltransferase (Arabidopsis thaliana)
============================================================

Lipid-related gene in the LIPID MAPS Proteome Database (LMP011031). Gene ID 820088. UniProt Q93VV0.

Alternate names: putative S-acyltransferase
EC Number: 2.3.1.225
Catalytic Activity: Palmitoyl-CoA + [protein]-L-cysteine = [protein]-S-palmitoyl-L-cysteine + CoA.
Function: Palmitoyl acyltransferase. {ECO:0000250}.
Similarity: Belongs to the DHHC palmitoyltransferase family. {ECO:0000305}.
Similarity: Contains 1 DHHC-type zinc finger. {ECO:0000255 PROSITE-ProRule:PRU00067}.
Subcellular Location: Golgi apparatus membrane {ECO:0000305}; Multi-pass membrane protein {ECO:0000305}.
GO function: protein-cysteine S-palmitoyltransferase activity (IEA); zinc ion binding (IEA)
GO component: Golgi apparatus (IEA); integral component of membrane (IEA)
Domains: Zinc finger, DHHC-type, palmitoyltransferase